Pathway for synthesis of the major phospholipids of E
Molecular genetic approaches to defining lipid function. William Dowhan. J Lipid Res. 2009 Apr;50(Suppl):S305-S310. PMC2674694, F1

Pathway for synthesis of the major phospholipids of E. coli. Steps in the pathway are indicated and catalyzed by the following enzymes, which are encoded by the indicated gene: 1) CDP-diacylglycerol synthase; 2) phosphatidylserine (PS) synthase; 3) PS decarboxylase; 4) phosphatidylglycerol (PG)-P synthase; 5) PG-P phosphatase; 6) cardiolipin (CL) synthase.

Possible Homo sapiens genes, matched automatically to the figure's text: RPS6KA3, PTDSS1, SLC25A1, PSD
